MNXR109309: isopyridoxal:NAD+ oxidoreductase (5-pyridoxolactone-forming)

Reaction: NADH (MNXM10) + H(+) (MNXM1) + 5-pyridoxolactone (MNXM6939) = isopyridoxal (MNXM3037) + NAD(+) (MNXM8)
Mass and charge balanced.
EC numbers: 1.1.1; 1.1.1.416 (isopyridoxal dehydrogenase (5-pyridoxolactone-forming)); 1.1.1.M46

The same reaction in each source database:
- KEGG R05084 (isopyridoxal:NAD+ oxidoreductase (5-pyridoxolactone-forming)): Isopyridoxal + NAD+ <=> 5-Pyridoxolactone + NADH + H+
- MetaCyc RXN-19621: isopyridoxal + NAD+ => 5-pyridoxolactone + NADH + H+
- Rhea 51588: isopyridoxal + NAD(+) = 5-pyridoxolactone + NADH + H(+)
- SABIO-RK 11504: NAD+ + Isopyridoxal = NADH + H+ + 5-Pyridoxolactone
- ModelSEED rxn45908: NAD + Isopyridoxal = NADH + H+ + 5-Pyridoxolactone
